Organism: Homo sapiens
Source: miRTarBase
Content: experimentally tested microRNA to target interactions; genes are those of the organism named

Weak evidence from CLASH, PMID 23622248 (2):
- FASN (fatty acid synthase)
- POLR2I (RNA polymerase II subunit I)

Weak evidence from HITS-CLIP, PMID 19536157 (2):
- RETSAT (retinol saturase)
- TMEM175 (transmembrane protein 175)

Weak evidence from HITS-CLIP, PMID 23313552 (8):
- EIF5A2 (eukaryotic translation initiation factor 5A2)
- NKRF (NFKB repressing factor)
- PRKCA (protein kinase C alpha)
- PTPRF (protein tyrosine phosphatase receptor type F)
- SCAMP3 (secretory carrier membrane protein 3)
- SCARF1 (scavenger receptor class F member 1)
- SLC25A33 (solute carrier family 25 member 33)
- ZNF154 (zinc finger protein 154)

Weak evidence from HITS-CLIP, PMID 23706177 (1):
- BLOC1S3 (biogenesis of lysosomal organelles complex 1 subunit 3)

Weak evidence from HITS-CLIP, PMID 23824327 (12):
EPB41, ERO1A, FRMPD4, GMPS, MSANTD4, OR7D2, PDE6B, RAET1E, RESF1, RPL37A, SELPLG, TLN1

Weak evidence from Microarray, PMID 22942087 (2):
CAMK2G, SOX12

Weak evidence from PAR-CLIP, PMID 20371350 (3):
- CERS1 (ceramide synthase 1)
- FAM228A (family with sequence similarity 228 member A)
- TRIM29 (tripartite motif containing 29)

Weak evidence from PAR-CLIP, PMID 21572407 (2):
- DHCR7 (7-dehydrocholesterol reductase)
- EVI5L (ecotropic viral integration site 5 like)

Weak evidence from PAR-CLIP, PMID 22012620 (2):
- NOM1 (nucleolar protein with MIF4G domain 1)
- TRIM72 (tripartite motif containing 72)

Weak evidence from PAR-CLIP, PMID 22291592 (1):
ZNF641

Weak evidence from PAR-CLIP, PMID 23446348 (2):
- DNAJC10 (DnaJ heat shock protein family (Hsp40) member C10)
- SGPL1 (sphingosine-1-phosphate lyase 1)

Weak evidence from PAR-CLIP, PMID 23592263 (6):
- AIP (AHR interacting HSP90 co-chaperone)
- FAM234A (family with sequence similarity 234 member A)
- MAPK1 (mitogen-activated protein kinase 1)
- QSOX2 (quiescin sulfhydryl oxidase 2)
- WDR81 (WD repeat domain 81)
- WWP2 (WW domain containing E3 ubiquitin protein ligase 2)

Weak evidence from PAR-CLIP, PMID 24398324 (1):
BARX1

Weak evidence from PAR-CLIP, PMID 26701625 (6):
HRAS, TBL3, CACNA1H, CDC25B, MAFK, TOMM40

Weak evidence from PAR-CLIP, PMID 27292025 (2):
- NDST3 (N-deacetylase and N-sulfotransferase 3)
- RAP1A (RAP1A, member of RAS oncogene family)

microRNA: hsa-miR-1268a
